Organism: Bacillus licheniformis DSM 13
Source: RegPrecise 3
Regulator type: Transcription factor
Size: 98 genes in 59 operons
Method: comparative genomics reconstruction; positions are relative to the first gene's start codon

Regulated operons:
- srfAA-srfAB-srfAC-srfAD. Site: ATTTTTTTGTCAATT at -418 (score 4.2). Genes: srfAA (BLi00401): Surfactin synthetase subunit 1; srfAB (BLi00402): Surfactin synthetase subunit 2; srfAC (BLi00403): Bacitracin synthetase 3 (BA3)( EC:5.1.1.11,EC:5.1.1.13 ); srfAD (BLi00404): Surfactin synthetase thioesterase subunit (EC 3.1.2.-).
- acsA. Site: TATTTTTTAAAAATT at -74 (score 4.8). Genes: acsA (BLi03119): Acetyl-coenzyme A synthetase (EC 6.2.1.1).
- yoyD-yodF. Site: TTTTTTCTAATAATT at -81 (score 4.4). Genes: yoyD (BLi02277): Hypothetical protein; yodF (BLi02278): SSS family solute:sodium (Na+) symporter.
- ackA. Site: TATATTCAGAAAATA at -194 (score 4.8). Genes: ackA (BLi03086): Acetate kinase (EC 2.7.2.1).
- pelB. Site: ATTATTCAGACAATT at -151 (score 4.7). Genes: pelB (BLi04129): Pectate lyase precursor (EC 4.2.2.2).
- yhaA. Site: AATTGTCATAAAATT at -50 (score 4.9). Genes: yhaA (BLi01088): N-acyl-L-amino acid amidohydrolase (EC 3.5.1.14).
- yjcL. Site: AATTATCAGATAATT at -47 (score 4.9). Genes: yjcL (BLi01291): Putative integral membrane protein.
- glnB-amt. Site: ATTTTTTTGAAAATT at -103 (score 5). Genes: glnB (BLi01176): Nitrogen regulatory protein P-II; amt (BLi01175): Ammonium transporter.
- ispA. Site: ACTTTTCATAAAATT at -114 (score 4.7). Genes: ispA (BLi01423): S8 family serine protease precursor (EC 3.4.21.-).
- citR. Site: AATATTTAAAAAATA at -65 (score 4.6). Genes: citR (BLi01009): Transcriptional regulator of citrate synthase, LysR family.
- ylmA. Site: ATTTATCAGAATATT at -39 (score 4.7). Genes: ylmA (BLi01752): Putative ABC transporter, ATP-binding protein.
- rocR. Site: AATTTTCAGAACATT at -49 (score 4.8). Genes: rocR (BLi00421): Transcriptional activator of arginine utilization, Fis family.
- citZ-icd-mdh. Site: AAATGTCTGATAATT at -225 (score 4.5). Genes: citZ (BLi03062): Citrate synthase (si) (EC 2.3.3.1); icd (BLi03061): Isocitrate dehydrogenase [NADP] (EC 1.1.1.42); mdh (BLi03060): Malate dehydrogenase (EC 1.1.1.37).
- ndk. Site: AATTGTTTGAAAAAT at -74 (score 4.7). Genes: ndk (BLi02408): Nucleoside diphosphate kinase (EC 2.7.4.6).
- ytkC. Site: AATTGTCAAACAATT at -88 (score 4.7). Genes: ytkC (BLi03206): Hypothetical membrane protein.
- yslB. Sites: AATTTTCTAAAATTT at -151 (score 4.9); ATATTTTTGAAAATT at -132 (score 4.5). Genes: yslB (BLi02995): Predicted hydrocarbon binding protein (V4R domain).
- sdhC-sdhA-sdhB. Sites: AATTTTCAAAAATAT at -184 (score 4.5); AAATTTTAGAAAATT at -165 (score 4.9). Genes: sdhC (BLi02994): Succinate dehydrogenase, cytochrome b subunit; sdhA (BLi02993): Succinate dehydrogenase flavoprotein subunit (EC 1.3.99.1); sdhB (BLi02992): Succinate dehydrogenase iron-sulfur protein (EC 1.3.99.1).
- BLi04226. Site: TATTTTCTGAAAAAT at -29 (score 4.9). Genes: BLi04226: Hypothetical protein.
- yocR. Site: AATATTCTGAATAAT at -163 (score 4.8). Genes: yocR (BLi02256): Putative sodium-dependent transporter.
- yocS. Site: ATTATTCAGAATATT at -66 (score 4.8). Genes: yocS (BLi02258): Sodium-dependent transporter.
- yhdT. Site: ATTTATCTAAATATT at -217 (score 4.5). Genes: yhdT (BLi01028): Hemolysins and related proteins containing CBS domains.
- cueR. Site: AATATTTAGATAAAT at -112 (score 4.5). Genes: cueR (BLi01027): Transcriptional regulator, MerR family.
- yaaC. Site: AATTTTTAGAAAATA at -36 (score 5). Genes: yaaC (BLi00013): Conserved hypothetical protein.
- kapD. Site: CATTTTCAGAAAATA at -165 (score 4.6). Genes: kapD (BLi03329): KapD, inhibitor of KinA pathway to sporulation.
- fadN-fadA-fadE. Site: AAAATTCAGAAATTT at -132 (score 4.4). Genes: fadN (BLi03466): Enoyl-CoA hydratase [isoleucine degradation] (EC 4.2.1.17) / 3-hydroxyacyl-CoA dehydrogenase (EC 1.1.1.35); fadA (BLi03465): 3-ketoacyl-CoA thiolase (EC 2.3.1.16) @ Acetyl-CoA acetyltransferase (EC 2.3.1.9); fadE (BLi03464): Acyl-CoA dehydrogenase (EC 1.3.99.3).
- hpr. Site: ATTTTTTAAAAAATT at -93 (score 4.7). Genes: hpr (BLi01078): Transcriptional repressor of sporulation and extracellular protein, MarR family.
- gatC-gatA-gatB. Site: AATATTCTGAATATT at -167 (score 5.1). Genes: gatC (BLi00730): Aspartyl-tRNA(Asn) amidotransferase subunit C (EC 6.3.5.6) @ Glutamyl-tRNA(Gln) amidotransferase subunit C (EC 6.3.5.7); gatA (BLi00731): Aspartyl-tRNA(Asn) amidotransferase subunit A (EC 6.3.5.6) @ Glutamyl-tRNA(Gln) amidotransferase subunit A (EC 6.3.5.7); gatB (BLi00732): Aspartyl-tRNA(Asn) amidotransferase subunit B (EC 6.3.5.6) @ Glutamyl-tRNA(Gln) amidotransferase subunit B (EC 6.3.5.7).
- comK. Site: AATTTTTAGAAAATT at -205 (score 5.3). Genes: comK (BLi01119): Competence transcription factor.
- dat. Site: AATTGTCTAATAATT at -192 (score 4.7). Genes: dat (BLi02962): Branched-chain amino acid aminotransferase (EC 2.6.1.42).
- sspO-sspP. Site: AATTTTCTCACAATT at -171 (score 4.7). Genes: sspO (BLi02046): Small, acid-soluble spore protein O; sspP (BLi02045): Small, acid-soluble spore protein P.
- citA. Site: TATTTTTTAAATATT at -60 (score 4.6). Genes: citA (BLi01010): Citrate synthase (si) (EC 2.3.3.1).
- murQ-murR-ybbF-amiE-nagZ-ybbC. Site: AATATACTGAAAATT at -53 (score 4.8). Genes: murQ (BLi00191): N-acetylmuramic acid 6-phosphate etherase (EC 4.2.-.-); murR (BLi00190): Transcriptional regulator of muropeptide rescue pathway operon, RpiR family; ybbF (BLi00189): PTS system, IIB component (EC 2.7.1.69) / PTS system, IIC component (EC 2.7.1.69); amiE (BLi00188): Amidase of hydrolyzes the N-acetylmuramyl- L-Ala bond of MurNAc peptides; nagZ (BLi00187): Beta--N-acetylglucosaminidase; ybbC (BLi00186): Hypothetical protein.
- yuxJ-pbpD-yuxK. Site: TATTTTCTGAAAATG at -68 (score 4.6). Genes: yuxJ (BLi03330): MFS family major facilitator transporter; pbpD (BLi03331): Multimodular transpeptidase-transglycosylase (EC 2.4.1.129) (EC 3.4.-.-); yuxK (BLi03332): Possible thiol-disulphide dehydrogenase.
- dppA-dppB-dppC-dppD-dppE. Site: ATTTGTTAGAATATT at -61 (score 4.5). Genes: dppA (BLi01392): D-aminopeptidase (EC 3.4.11.-); dppB (BLi01393): Dipeptide transport system permease protein DppB (TC 3.A.1.5.2); dppC (BLi01394): Dipeptide transport system permease protein DppC (TC 3.A.1.5.2); dppD (BLi01395): Dipeptide transport ATP-binding protein DppD (TC 3.A.1.5.2); dppE (BLi01396): Dipeptide-binding ABC transporter, periplasmic substrate-binding component (TC 3.A.1.5.2).
- BLi03425. Site: AATTATTAGAAAATT at -56 (score 5). Genes: BLi03425: Sodium/proline symporter.
- opuE. Site: AATATTCAGAATATT at -289 (score 5.1). Genes: opuE (BLi00728): Sodium/proline symporter.
- ilvA. Site: AATATTCTGTAAATA at -97 (score 4.6). Genes: ilvA (BLi02315): Threonine dehydratase biosynthetic (EC 4.3.1.19).
- spoIIQ. Site: TATTTTCTGAAAAGT at -43 (score 4.8). Genes: spoIIQ (BLi03892): Stage II sporulation protein related to metaloproteases (SpoIIQ).
- ilvD. Site: AATATTCAGAATATA at -51 (score 4.8). Genes: ilvD (BLi02324): Dihydroxy-acid dehydratase (EC 4.2.1.9).
- serA. Site: AATTATCAGATATTT at -43 (score 4.5). Genes: serA (BLi02446): D-3-phosphoglycerate dehydrogenase (EC 1.1.1.95).
- acuA-acuB-acuC. Site: AATTTTTAAAAAATA at -96 (score 4.8). Genes: acuA (BLi03120): Acetyltransferase AcuA, acetyl-CoA synthetase inhibitor; acuB (BLi03121): Component of the acetoin degradation regulation pathway; acuC (BLi03122): NAD-independent protein deacetylase AcuC.
- citB. Site: AATTGTGAGAAAATT at -78 (score 4.7). Genes: citB (BLi02047): Aconitate hydratase (EC 4.2.1.3) @ 2-methylisocitrate dehydratase (EC 4.2.1.99).
- amyS. Site: AAAATTCTGAATATT at -57 (score 4.7). Genes: amyS (BLi00656): Cytoplasmic alpha-amylase (EC 3.2.1.1).
- glpQ. Site: AAATTTATGAAAATT at -91 (score 4.7). Genes: glpQ (BLi04156): Glycerophosphoryl diester phosphodiesterase, periplasmic (EC 3.1.4.46).
- yfmB. Site: AATTTTCAGACAAAA at -83 (score 4.6). Genes: yfmB (BLi00778): Hypothetical protein.
- alaR-alaT. Site: AATATTCAGAAGATT at -44 (score 4.8). Genes: alaR (BLi03321): Transcriptional regulator of alanine metabolism, Lrp/AsnC family; alaT (BLi03320): Aspartate aminotransferase (EC 2.6.1.1).
- yusZ. Site: AATTTTTATAAAAAT at -111 (score 4.6). Genes: yusZ (BLi03479): Oxidoreductase, short-chain dehydrogenase/reductase (EC 1.1.1.-).
- glyP. Site: AACTTTCAGAATATT at -52 (score 4.6). Genes: glyP (BLi00817): Sodium/glycine symporter GlyP.
- gltZ. Site: TATTATTTGAAAATA at -98 (score 4.5). Genes: gltZ (BLi03198): Proton/glutamate symport protein @ Sodium/glutamate symport protein.
- pdaB. Site: ACTTTTCTCAAAATT at -193 (score 4.5). Genes: pdaB (BLi00175): Probable polysaccharide deacetylase.
- ybxG. Site: TATTATAAGAATATT at -241 (score 4.4). Genes: ybxG (BLi00220): Amino acid permease.
- putB-putC. Site: AAGTTTCTGAAAAAA at -155 (score 4.3). Genes: putB (BLi00373): Proline dehydrogenase (EC 1.5.99.8) (Proline oxidase); putC (BLi00374): Delta-1-pyrroline-5-carboxylate dehydrogenase (EC 1.5.1.12).
- putP-putR. Site: ATTAGTCTAAAAATT at -85 (score 4.5). Genes: putP (BLi00375): Proline/sodium symporter (TC 2.A.21.2.1); putR (BLi00376): Transcriptional regulator of proline utilization.
- gltT. Site: AATTTTCAATATATT at -124 (score 4.6). Genes: gltT (BLi01100): Proton/sodium-glutamate symport protein.
- iscS-thiI. Site: AATTTTCTGTCAATT at -165 (score 4.8). Genes: iscS (BLi03101): Cysteine desulfurase (EC 2.8.1.7); thiI (BLi03100): Thiamine biosynthesis protein ThiI.
- metI-metC. Site: AACAATCAGAATATT at -164 (score 4). Genes: metI (BLi01289): Cystathionine gamma-synthase (EC 2.5.1.48); metC (BLi01290): Cystathionine beta-lyase (EC 4.4.1.8).
- oppB-oppC-oppD-oppF. Site: AATAGACTGAATATT at -30 (score 4.3). Genes: oppB (BLi01233): Oligopeptide transport system permease protein OppB (TC 3.A.1.5.1); oppC (BLi01234): Oligopeptide transport system permease protein OppC (TC 3.A.1.5.1); oppD (BLi01235): Oligopeptide transport ATP-binding protein OppD (TC 3.A.1.5.1); oppF (BLi01236): Oligopeptide transport ATP-binding protein OppF (TC 3.A.1.5.1).
- yuiA-yuiB-yuiC. Site: TATTATCAGAAAATT at -35 (score 4.9). Genes: yuiA (BLi03391): Conserved hypothetical protein; yuiB (BLi03390): Hypothetical membrane protein; yuiC (BLi03389): Cell wall-binding protein.
- rocD-rocE-rocF. Site: AATGTTCTGAAAATT at -114 (score 4.8). Genes: rocD (BLi00422): Ornithine aminotransferase (EC 2.6.1.13); rocE (BLi00423): Arginine permease RocE; rocF (BLi00424): Arginase (EC 3.5.3.1).

Regulon: CodY regulon
Biological process: Amino acid metabolism
Effector: Guanosine triphosphate; Branched-chain amino acids
Regulator family: CodY
Regulator locus tag: BLi01837
Regulog: CodY - Bacillales
